Regulon: T-box(Leu) regulon
Species: Clostridium difficile 630
Database: RegPrecise 3
Biological process: Amino acid metabolism
Effector: Leu-tRNA
Regulator family: RF00230
Regulog: T-box(Leu) - Clostridiaceae
Regulator type: RNA regulatory element
Size: 5 genes in 2 operons
Method: comparative genomics reconstruction; positions are relative to the first gene's start codon

Regulated operons:
- leuS. Element: TTGAATAGACTAGAG... at -302 (score 78.6). Genes: leuS (CD2521): Leucyl-tRNA synthetase (EC 6.1.1.4).
- leuA-leuC-leuD-leuB. Element: AAAAAGTGATGAATA... at -369 (score 116.5). Genes: leuA (CD0989): 2-isopropylmalate synthase (EC 2.3.3.13); leuC (CD0990): 3-isopropylmalate dehydratase large subunit (EC 4.2.1.33); leuD (CD0991): 3-isopropylmalate dehydratase small subunit (EC 4.2.1.33); leuB (CD0992): 3-isopropylmalate dehydrogenase (EC 1.1.1.85).
